Reversing an Oncogenic Epithelial-to-Mesenchymal Transition Program in Breast Cancer Reveals Actionable Immune Suppressive Pathways
Reversing an Oncogenic Epithelial-to-Mesenchymal Transition Program in Breast Cancer Reveals Actionable Immune Suppressive Pathways. Michelle M. Williams, et al. Pharmaceuticals (Basel). 2021 Nov;14(11):1122. PMC8622696, F4

Heme metabolism pathway. Heme oxygenase-1 (HO-1) degrades heme into three immune modulatory byproducts, carbon monoxide (CO), ferrous iron (Fe+2) and biliverdin. Biliverdin is quickly converted to bilirubin via biliverdin reductase (BLVR). This figure was made with biorender.com.
